MNXR113568: alpha-D-ribose-1-methylphosphonate-5-phosphate C-P-lyase (methane forming)

Reaction: Reduced acceptor (MNXM1102419) + alpha-D-ribose 1-methylphosphonate 5-phosphate (MNXM13283) + S-adenosyl-L-methionine (MNXM1363767) = 5'-deoxyadenosine (MNXM1103313) + alpha-D-ribose 1,2-cyclic phosphate 5-phosphate (MNXM13282) + L-methionine (MNXM738804) + methane (MNXM739586) + Acceptor (MNXM8975)
Not balanced or not checked.
Compounds:
- Reduced acceptor (MNXM1102419; keggC:C00030)
- alpha-D-ribose 1-methylphosphonate 5-phosphate (MNXM13283; chebi:68686), C6H11O10P2, charge -3, SMILES CP(=O)([O-])O[C@H]1O[C@H](COP(=O)([O-])[O-])[C@@H](O)[C@H]1O
- S-adenosyl-L-methionine (MNXM1363767; chebi:59789), C15H23N6O5S, charge 1, SMILES C[S+](CC[C@H]([NH3+])C(=O)[O-])C[C@H]1O[C@@H](N2C=NC3=C2N=CN=C3N)[C@H](O)[C@@H]1O
- 5'-deoxyadenosine (MNXM1103313; chebi:17319), C10H13N5O3, charge 0, SMILES C[C@H]1O[C@@H](N2C=NC3=C2N=CN=C3N)[C@H](O)[C@@H]1O
- alpha-D-ribose 1,2-cyclic phosphate 5-phosphate (MNXM13282; chebi:68687), C5H7O10P2, charge -3, SMILES O=P([O-])([O-])OC[C@H]1O[C@@H]2OP(=O)([O-])O[C@@H]2[C@@H]1O
- L-methionine (MNXM738804; chebi:57844), C5H11NO2S, charge 0, SMILES CSCC[C@H]([NH3+])C(=O)[O-]
- methane (MNXM739586; chebi:16183), CH4, charge 0, SMILES [H]C([H])([H])[H]
- Acceptor (MNXM8975; keggC:C00028)
EC numbers: 4.7.1.1 (alpha-D-ribose 1-methylphosphonate 5-phosphate C-P-lyase)

The same reaction in each source database:
- KEGG R10204 (alpha-D-ribose-1-methylphosphonate-5-phosphate C-P-lyase (methane forming)): alpha-D-Ribose 1-methylphosphonate 5-phosphate + S-Adenosyl-L-methionine + Reduced acceptor <=> alpha-D-Ribose 1,2-cyclic phosphate 5-phosphate + Methane + L-Methionine + 5'-Deoxyadenosine + Acceptor
